# Gefapixant citrate (JAN/USAN)
KEGG drug D11693
Also called: Lyfnua (TN)

Properties
  Formula: C14H19N5O4S. C6H8O7
  Exact mass: 545.1428
  Mol weight: 545.52

Efficacy
  Analgesic, Anti-inflammatory, Antitussive, P2X3 receptor antagonist

Targets
  P2RX3

Pathways of the targets
  Neuroactive ligand-receptor interaction (hsa04080)

Class
  Respiratory system agent
  DG03292  Purinergic receptor P2X 3 antagonist

Classification
  Anatomical Therapeutic Chemical (ATC) classification > R RESPIRATORY SYSTEM > R05 COUGH AND COLD PREPARATIONS > R05D COUGH SUPPRESSANTS, EXCL. COMBINATIONS WITH EXPECTORANTS > R05DB Other cough suppressants > R05DB29 Gefapixant
  Therapeutic category of drugs in Japan > 2  Agents affecting individual organs > 22  Respiratory organ agents > 229  Miscellaneous > 2290  Miscellaneous
  Drug groups > Respiratory system agent > DG03292  Purinergic receptor P2X 3 antagonist > DG03083  Gefapixant
  Target-based classification of drugs > Ion channels > Ligand-gated ion channels > ATP-gated cation channel (P2X) > P2RX3
  New drug approvals in Europe [br08329.html] > European public assessment reports (EPAR) authorised medicine
  New drug approvals in Japan [br08318.html] > Drugs with new active ingredients
  New drug approvals in the USA, Europe and Japan [br08328.html] > Approval dates by FDA, EMA and PMDA

Comment
  Treatment of disorders associated with purinergic receptor activation
  Therapeutic category: 2290
  ATC code: R05DB29
  Chemical structure group: DG03083
  Product (DG03083): D11693<JP>

Cross-references
  CAS: 2310299-91-1
  PubChem: 405226559
